Organism: Exiguobacterium sp. (strain ATCC BAA-1283 / AT1b)

Sub-pathway: oxaloacetate from (S)-malate (quinone route)
Step 1 of 1: Probable malate:quinone oxidoreductase, gene mqo (EAT1b_1793), UniProt C4L056, EC 1.1.5.4
  (S)-malate + a quinone = a quinol + oxaloacetate [RHEA:46012]
  Cofactors: FAD
  Evidence for the pathway: by sequence model

Sub-pathway: succinate from succinyl-CoA (ligase route)
Step 1 of 1: Succinate--CoA ligase [ADP-forming] subunit beta, gene sucC (EAT1b_2902), UniProt C4L610, EC 6.2.1.5
  succinyl-CoA + ADP + phosphate => succinate + ATP + CoA [RHEA:17661]
  succinyl-CoA + GDP + phosphate => GTP + succinate + CoA [RHEA:22120]
  Cofactors: Mg(2+)
  Evidence for the pathway: by sequence model

Pathway: tricarboxylic acid cycle (carbohydrate metabolism) in Exiguobacterium sp. (strain ATCC BAA-1283 / AT1b).
